Automatic matches of the figure's words to Homo sapiens gene names (unchecked): APC, NOTUM, DKK2, WIF1
Automatic matches of the figure's words to Mus musculus gene names (unchecked): Apc, Notum, Dkk2, Wif1

Caption: Crypt fixation and chemoprevention with lithium treatment. APC = adenomatous polyposis coli tumor-suppressor gene. DKK2 = Dickkopf WNT Signaling Pathway Inhibitor 2. ISCs = intestinal stem cells. WIF1 = WNT Inhibitory Factor 1. ISCs reside at the bottom of the crypts of the epithelium of the colon where they engage in ongoing neutral competition with each other for a position in the crypt. These neutral dynamics are disturbed whenever an ISCs acquires a second mutation in the APC allele. APC-mutant ISCs have a competitive advantage by secreting Wnt antagonists (e.g. NOTUM, WIF1, DKK2) that drive the differentiation of WT ISCs, thereby resulting in mutant crypt fixation and the development of premalignant adenomas. In this study, we propose that boosting the Wnt pathway in WT ISCs using lithium diminishes this competitive advantage and prevents adenoma formation. This figure was created by using Adobe Illustrator 2022 (version 26.0.3)
Paper: The CHAMP-study: the CHemopreventive effect of lithium in familial AdenoMatous Polyposis; study protocol of a phase II trial. Jasmijn D. G. Linssen, et al. BMC Gastroenterol. 2022;22:383. PMC9373414, F1
Pathway figure: CHAMP-study: the CHemopreventive effect of lithium in familial AdenoMatous Polyposis; study protocol of a phase II trial
